CNTNAP3B (Homo sapiens): relations recorded in Comparative Toxicogenomics Database
Gene-to-gene relations here were derived automatically, often by joining two papers through a shared chemical. They need not mean that one gene acts on the other.

CNTNAP3B has its expression controlled by NOG [PMID 27188386].
CNTNAP3B is affected by CH-223191 [PMID 29704546]; N(alpha)-methyl-L-tryptophan [PMID 31054353]; S-(1,2-dichlorovinyl)-L-cysteine [PMID 35811015]; acetaldehyde [PMID 23416264]; aristolochic acid A [PMID 33212167]; dorsomorphin [PMID 27188386]; lipopolysaccharide [PMID 35811015]; perfluorohexanesulfonic acid [PMID 25812627]; perfluorononanoic acid [PMID 25812627]; perfluorooctane-1-sulfonic acid [PMID 25812627]; perfluorooctanoic acid [PMID 25812627]; phenylmercury acetate [PMID 27188386]; silicon dioxide [PMID 25895662]; sodium arsenite [PMID 34032870]; valproic acid [PMID 27188386, 28001369].